Curated chemical-gene interactions, Comparative Toxicogenomics Database
Organism: Mus musculus

Effects on cell and tissue processes:
- the compound inhibits the reaction [Methyl Methanesulfonate results in increased cellular response to DNA damage stimulus] (PMID 27497765)

Compound: usnic acid (MeSH C073339)
